1-deoxy-D-xylulose 5-phosphate biosynthesis in Syntrophus aciditrophicus (strain SB)

Class: Metabolic intermediate biosynthesis

Sub-pathway: 1-deoxy-D-xylulose 5-phosphate from D-glyceraldehyde 3-phosphate and pyruvate
Step 1 of 1: 1-deoxy-D-xylulose-5-phosphate synthase, gene dxs (SYNAS_17860), UniProt Q2LUA7, EC 2.2.1.7
  D-glyceraldehyde 3-phosphate + pyruvate + H(+) = 1-deoxy-D-xylulose 5-phosphate + CO2 [RHEA:12605]
  Cofactors: Mg(2+), thiamine diphosphate
  Evidence for the pathway: by sequence model
